Pathway figure: Review of the biological and clinical implications of RAS-MAPK pathway alterations in neuroblastoma
Paper: A review of the biological and clinical implications of RAS-MAPK pathway alterations in neuroblastoma. Vid Mlakar, et al. J Exp Clin Cancer Res. 2021;40:189. PMC8188681, F2
Possible Homo sapiens genes, matched automatically to the figure's text: BAD, CDK4, CDK6, HIF1A, MYC, EIF4E, MDM2
Possible Mus musculus genes, matched automatically to the figure's text: Bad, Cdk4, Cdk6, Hif1a, Myc, Eif4e, Mdm2, Mtor

Caption: Schematic and simplified representation of the biological consequences of the RAS-MAPK signaling pathway
